yegW
Escherichia coli K-12 MG1655, RegulonDB 14.5

Location: 2182035-2182781, reverse strand
Promoter sequences: the transcription start is the capital letter

Genes in order:
1. yegW (b2101): DNA-binding transcriptional regulator GgaR

Transcription units:
- yegW, from promoter yegWp. Weak evidence, PMID 16862137.
